Caption: Maca possible mechanism of action based on recent evidence. (A) L. meyenii macamides can modulate HPA axis via serotoninergic pathway via CBs Receptors (Alasmari et al., 2019), but also (B) induce 5-HT production by microbiota and gut–brain axis modulation by maca (Hong et al., 2023) (C) Activation of 5-HT in the neurosecretory serotoninergic cells in the Raphe nuclei located in the paraventricular nucleus (PVN) of the hypothalamus which in turn reduce the anterior pituitary gland releasing Antherocotropina (ACTH) and of (D) growth hormone, which in turn reduce expression and activity of Liver CYP450. (E) The reduction of ACTH consecuently modulate a reduction in cortisol production in the adrenal glands (Meissner et al., 2006b)
Paper: Exploring the chemical and pharmacological variability of Lepidium meyenii: a comprehensive review of the effects of maca. Norka Ulloa del Carpio, et al. Front Pharmacol. 2024;15(NA). PMC10910417, F4
Pathway figure: Maca possible mechanism of action based on recent evidence
